Pathway: L-tryptophan biosynthesis
Organism: Streptococcus mutans serotype c (strain ATCC 700610 / UA159)

Class: Amino-acid biosynthesis

Sub-pathway: L-tryptophan from chorismate
Step 2 of 5: Anthranilate phosphoribosyltransferase, gene trpD (SMU_534), UniProt Q8DVF6, EC 2.4.2.18
  N-(5-phospho-beta-D-ribosyl)anthranilate + diphosphate = 5-phospho-alpha-D-ribose 1-diphosphate + anthranilate [RHEA:11768]
  Cofactors: Mg(2+)
  Evidence for the pathway: by sequence model
Step 3 of 5: N-(5'-phosphoribosyl)anthranilate isomerase, gene trpF (SMU_536), UniProt Q8DVF4, EC 5.3.1.24
  N-(5-phospho-beta-D-ribosyl)anthranilate = 1-(2-carboxyphenylamino)-1-deoxy-D-ribulose 5-phosphate [RHEA:21540]
  Evidence for the pathway: by sequence model
Step 4 of 5: Indole-3-glycerol phosphate synthase, gene trpC (SMU_535), UniProt Q8DVF5, EC 4.1.1.48
  1-(2-carboxyphenylamino)-1-deoxy-D-ribulose 5-phosphate + H(+) = (1S,2R)-1-C-(indol-3-yl)glycerol 3-phosphate + CO2 + H2O [RHEA:23476]
  Evidence for the pathway: by sequence model
Step 5 of 5: Tryptophan synthase alpha chain, gene trpA (SMU_538), UniProt Q8DVF2, EC 4.2.1.20
  (1S,2R)-1-C-(indol-3-yl)glycerol 3-phosphate + L-serine = D-glyceraldehyde 3-phosphate + L-tryptophan + H2O [RHEA:10532]
  Function: The alpha subunit is responsible for the aldol cleavage of indoleglycerol phosphate to indole and glyceraldehyde 3-phosphate.
  Evidence for the pathway: by sequence model
Step 5 of 5: Tryptophan synthase beta chain, gene trpB (SMU_537), UniProt Q8DVF3, EC 4.2.1.20
  (1S,2R)-1-C-(indol-3-yl)glycerol 3-phosphate + L-serine = D-glyceraldehyde 3-phosphate + L-tryptophan + H2O [RHEA:10532]
  Cofactors: pyridoxal 5'-phosphate
  Function: The beta subunit is responsible for the synthesis of L-tryptophan from indole and L-serine.
  Evidence for the pathway: by sequence model
